An enzyme

Reaction
- [tRNAIle2]-cytidine34 + L-lysine + ATP = [tRNAIle2]-lysidine34 + AMP + diphosphate + H2O

Reactions in KEGG
- [tRNA(Ile2)]-cytidine34 + L-Lysine + ATP <=> [tRNA(Ile2)]-lysidine34 + AMP + Diphosphate + H2O (R09597)

Substrates
- [tRNAIle2]-cytidine34; L-lysine; ATP

Products
- [tRNAIle2]-lysidine34; AMP; diphosphate; H2O

The enzyme described above: tRNAIle-lysidine synthase
EC 6.3.4.19
Class: Ligases > Forming carbon-nitrogen bonds > Other carbon-nitrogen ligases
Systematic name: L-lysine:[tRNAIle2]-cytidine34 ligase (AMP-forming)
Also called: TilS; mesJ (gene name); yacA (gene name); isoleucine-specific transfer ribonucleate lysidine synthetase; tRNAIle-lysidine synthetase

Comment
- The bacterial enzyme modifies the wobble base of the CAU anticodon of tRNAIle at the oxo group in position 2 of cytidine34. This modification determines both codon and amino acid specificities of tRNAIle.

Orthologs
- bifunctional protein TilS/HprT (tilS-hprT, K15780)
- tRNA(Ile)-lysidine synthase (tilS, mesJ, K04075): E. coli tilS

History
- EC 6.3.4.19 created 2011

References
- Ikeuchi Y et al. molecular mechanism of lysidine synthesis that determines tRNA identity and codon recognition. Mol Cell 19:235-46 (2005) PMID:16039592
- Salowe SP et al. The catalytic flexibility of tRNAIle-lysidine synthetase can generate alternative tRNA substrates for isoleucyl-tRNA synthetase. J Biol Chem 284:9656-62 (2009) PMID:19233850
- Nakanishi K et al. Structural basis for lysidine formation by ATP pyrophosphatase accompanied by a lysine-specific loop and a tRNA-recognition domain. Proc Natl Acad Sci U S A 102:7487-92 (2005) PMID:15894617
- Soma A et al. An RNA-modifying enzyme that governs both the codon and amino acid specificities of isoleucine tRNA. Mol Cell 12:689-98 (2003) PMID:14527414
- Nakanishi K et al. Structural basis for translational fidelity ensured by transfer RNA lysidine synthetase. Nature 461:1144-8 (2009) PMID:19847269
